Ortholog: sodium leak channel non-selective protein
KEGG ortholog K21863
Symbol: NALCN

[Diseases]
Infantile hypotonia with psychomotor retardation and characteristic facies (H01922)

[Functional classification]
KEGG Orthology (KO) > Brite Hierarchies > Protein families: signaling and cellular processes > Ion channels
Ion channels > Voltage-gated cation channels > Sodium leak channel, non-selective

[Genes in model organisms]
Homo sapiens (human): NALCN
Mus musculus (house mouse): Nalcn
Drosophila melanogaster (fruit fly): na
Caenorhabditis elegans (nematode): unc-77, nca-2
Rattus norvegicus (rat): Nalcn
Danio rerio (zebrafish): nalcn

[Cross-references]
GO: 0005244 0005272
TC: 1.A.1.11.15

[References]
Lu B et al. The neuronal channel NALCN contributes resting sodium permeability and is required for normal respiratory rhythm. Cell 129:371-83 (2007) PMID:17448995
